Pathway figure: LM pathway analysis highlights upregulation of AA-derived LM in non-survivors patients
Paper: Dysregulated plasma lipid mediator profiles in critically ill COVID-19 patients. Francesco Palmas, et al. PLoS One. 2021;16(8):e0256226. PMC8389414, F5
Automatic matches of the figure's words to Homo sapiens gene names (unchecked): VIP, GSTM4, PTGES, LTB

Caption: Pathway analysis highlighting those biosynthetic pathways liked with mediators found to contribute to the separation between survivors and non-survivors groups in the PLS-DA analysis (VIP Scores >1) for mediators from the (A) DHA, (B) n-3 DPA, (C) EPA, and (D) AA bioactive metabolomes.
